CRLR-RAMP2 complex

Organism: Homo sapiens

Subunits:
Calcitonin gene-related peptide type 1 receptor (CALCRL, UniProt Q16602). Receptor for calcitonin-gene-related peptide (CGRP) together with RAMP1 and receptor for adrenomedullin together with RAMP3 (By similarity). Receptor for adrenomedullin together with RAMP2. The activity of this receptor is mediated by G proteins which activate adenylyl cyclase.
Receptor activity-modifying protein 2 (RAMP2, UniProt O60895). Transports the calcitonin gene-related peptide type 1 receptor (CALCRL) to the plasma membrane. Acts as a receptor for adrenomedullin (AM) together with CALCRL.